Category: Hypoxia
Organism: Homo sapiens
Source: CancerSEA, state

Members (83):
- ADM, ADORA2B, AK4, AKAP12, ALDOC, ANG, ANGPTL4, ATF3, BHLHE40, BNIP3, BNIP3L, CA12, CA9, CAV1, CCNG2, CITED2, CXCR4, DDIT4, DUSP1, EFNA1, EGLN1, EGLN3, ENO2, ERO1A, F3, FAM162A, FOS, GYS1, HIF1A, HILPDA, HK1, HK2, HMOX1, IGFBP3, IL6, JMJD6, JUN, KDM3A, KLF6, KLF7, KLHL24, LDHA, LOX, MAFF, MIF, MXI1, NDRG1, NFIL3, NR3C1, P4HA1
- P4HA2, PAM, PDGFB, PDK1, PFKFB3, PFKFB4, PFKP, PGF, PGK1, PGM1, PLAUR, PLIN2, PLOD2, PPFIA4, PPP1R3C, RNASE4, SAP30, SAT1, SERPINE1, SLC2A1, SLC2A3, SPAG4, STBD1, STC1, STC2, TGFBI, TMEM45A, TPI1, TXNIP, VEGFA, VLDLR, ZNF292, ZNF395